Reaction: syringate (MNXM12975) + O2 (MNXM735438) = Acceptor (MNXM8975) + 2 H2O (WATER)
Not balanced or not checked.
Compounds:
- syringate (MNXM12975; chebi:132111), C9H9O5, charge -1, SMILES COC1=CC(C(=O)[O-])=CC(OC)=C1O
- O2 (MNXM735438; chebi:15379), O2, charge 0, SMILES O=O
- Acceptor (MNXM8975; keggC:C00028)
- H2O (WATER; mnx:WATER), H2O, charge 0, SMILES [H]O[H]

The same reaction in each source database:
- SABIO-RK: O2 + Syringic acid = 2 H2O + Oxidized donor

Names: laccase
EC numbers: 1.10.3.2 (laccase)
Source identifiers: SABIO-RK 15773
MetaNetX MNXR195158
